# citrate (pro-3S)-lyase
EC 4.1.3.6
Class: Lyases > Carbon-carbon lyases > Oxo-acid-lyases
Systematic name: citrate oxaloacetate-lyase (forming acetate from the pro-S carboxymethyl group of citrate)
Also called: citrase; citratase; citritase; citridesmolase; citrate aldolase; citric aldolase; citrate lyase; citrate oxaloacetate-lyase; citrate oxaloacetate-lyase [(pro-3S)-CH2COO-->acetate]

Reaction
* citrate = acetate + oxaloacetate

Reactions in KEGG
* Citrate <=> Acetate + Oxaloacetate (R00362)

Substrates
* citrate

Products
* acetate; oxaloacetate

Comment
* The enzyme can be dissociated into components, two of which are identical with EC 2.8.3.10 (citrate CoA-transferase) and EC 4.1.3.34 (citryl-CoA lyase). EC 3.1.2.16, citrate lyase deacetylase, deacetylates and inactivates the enzyme.

History
* EC 4.1.3.6 created 1961

References
* DAGLEY S and DAWES EA. Citridesmolase: its properties and mode of action. Biochim Biophys Acta 17:177-84 (1955) PMID:13239657
* Dimroth P et al. Characterization of the isolated transferase subunit of citrate lyase as a CoA-Transferase. Evidence against a covalent enzyme-substrate intermediate. Eur J Biochem 80:479-88 (1977) PMID:336371
